Reaction: Pheophorbide a (MNXM1364549) + H2O (WATER) = C-132-Carboxypyropheophorbide a (MNXM1371497) + H(+) (MNXM1) + methanol (MNXM729799)
Mass and charge balanced.
Compounds:
- Pheophorbide a (MNXM1364549; seedM:cpd18004), C35H35N4O5, charge -1, SMILES CC=C1C(C)=C2/C=C3\N=C(C4=C(C(=O)OC)C(=O)C5=C4NC(=C5C)/C=C4\N=C(/C=C/1N2)C(C)=C4CC)[C@@H](CCC(=O)[O-])[C@@H]3C
- H2O (WATER; mnx:WATER), H2O, charge 0, SMILES [H]O[H]
- C-132-Carboxypyropheophorbide a (MNXM1371497; seedM:cpd18046), C34H32N4O5, charge -2, SMILES C=CC1=C(C)\C2=C\C3=N/C(=C4\C5=N/C(=C\C6=C(CC)C(C)=C(/C=C/1N2)N6)C(C)=C5C(O)=C4C(=O)[O-])[C@@H](CCC(=O)[O-])[C@@H]3C
- H(+) (MNXM1; mnx:PROTON), H, charge 1, SMILES [H+]
- methanol (MNXM729799; chebi:17790), CH4O, charge 0, SMILES [H]OC([H])([H])[H]

The same reaction in each source database:
- ModelSEED: H2O + Pheophorbide a = H+ + Methanol + C-132-Carboxypyropheophorbide a

Names: pheophorbide-a hydrolase; R08975; pheophorbidase
EC numbers: 3.1.1.82 (pheophorbidase)
Source identifiers: ModelSEED rxn15884
MetaNetX MNXR198765
